Enzyme: Pat
Species: Mycolicibacterium smegmatis
Database: iPTMnet
Note: the organism is that of the substrates

Substrates (acetylation sites) (1):
- mbtM (long-chain-fatty acid--ACP ligase MbtM): K260 (UniProt); K511 (UniProt); PMID 23935107
